Text mining of the figure suggests these Homo sapiens genes: CA9, HK1, HK2, TLK1, PGM1, LDHA, FASN, PDK1, CPT1A

Caption: In cancer cells an increased uptake of glucose occurs as well as diversion of glycolytic intermediates to biosynthetic pathways including nucleosides, amino acids and lipids, which support cell growth and proliferation. Up and down arrows indicate cancer-associated upregulation/activation or downregulation/inhibition of enzymes. Alterations in red can be caused by the activation of HIF-1.CA9 and 12: Carbonic anhydrase 9 and 12; CPT: Carnitine palmitoyltransferase; GLUT: Glucose transporter: GSH: Glutathione; HIF: Hypoxia inducible factor: IDO: Indoleamine, 2,3,-dioxygenase: HK: Hexokinase; LAT1: L-type amino acid transporter: LDHA: Lactate dehydrogenase isoform A; MCT: Monocarboxylate transporter; OXPHOS: Oxidative phosphorylation; PDH: Pyruvate dehydrogenase; PDK: Pyruvate dehydrogenase kinase; PFK: Phosphofructokinase; P13K: Phosphatidylinositol 3-kinase; PGM: Phosphoglycerate mutase; PKM2: Pyruvate kinase isoform M2; PPP: Pentose phosphate pathway; SCO2: Synthesis of cytochrome c oxidase 2; TLK: Transketolase; VDAC: Voltage-dependent anion channel.Reproduced with permission from [] © Elsevier.
Paper: Translational metabolomics in cancer research. Nathaniel W Snyder, et al. Biomark Med. ;9(9):821-834. PMC4718447, Figure 1
Pathway figure: Translational metabolomics in cancer research.
